Relations of Homo sapiens LINC01048 in Comparative Toxicogenomics Database, through Pathway Commons

LINC01048 is affected by sodium arsenite [PMID 29301061].